Mtrf1 (MGI:MGI:2384815)
GO-CAM causal activity model. Organism: Mus musculus.

Other statements:
- Mtrf1 (located in mitochondrion (part of brain)) [high throughput direct assay: PMID 14651853]
- Mtrf1 (located in mitochondrion (part of liver)) [high throughput direct assay: PMID 14651853]
- Mtrf1 (located in mitochondrion (part of metanephros)) [high throughput direct assay: PMID 14651853]
- Mtrf1 (located in mitochondrion) [high throughput direct assay: PMID 18614015]